A human signalling or metabolic network element (an asterisk marks a variant)

Definition
Palmitoyl-CoA -- SPT -> 3-Dehydrosphinganine -- KDSR -> Sphinganine

Steps
1) Palmitoyl-CoA is converted or moved to 3-Dehydrosphinganine by SPT (SPTLC1, SPTLC2, SPTLC3).
2) 3-Dehydrosphinganine is converted or moved to Sphinganine by KDSR.

Metabolites
Palmitoyl-CoA (C00154)
3-Dehydrosphinganine (C02934)
Sphinganine (C00836)

Genes
SPTLC1; serine palmitoyltransferase long chain base subunit 1 (GeneID 10558)
SPTLC2; serine palmitoyltransferase long chain base subunit 2 (GeneID 9517)
SPTLC3; serine palmitoyltransferase long chain base subunit 3 (GeneID 55304)
KDSR; 3-ketodihydrosphingosine reductase (GeneID 2531)

The network described above: Sphinganine synthesis
KEGG network element N01926, Homo sapiens
Type: Reference

Network maps
Cornified envelope formation (nt06545)

Pathways
Cornified envelope formation (hsa04382)

Diseases
Erythrokeratodermia variabilis (H00710)

References
Breiden B and Sandhoff K. The role of sphingolipid metabolism in cutaneous permeability barrier formation. Biochim Biophys Acta 1841:441-52 (2014) doi:10.1016/j.bbalip.2013.08.010
Ge F et al. Role of Omega-Hydroxy Ceramides in Epidermis: Biosynthesis, Barrier Integrity and Analyzing Method. Int J Mol Sci 24:ijms24055035 (2023) doi:10.3390/ijms24055035
